One lipid class (a kind of Globoside GalGlcNAc-GalGb4Cer), from SwissLipids.
SMILES: [C@H]([C@@H](/C=C/CCCCCCCCCCCCC)O)(NC(=O)*)CO[C@@H]1O[C@@H]([C@@H](O[C@@H]2O[C@@H]([C@H](O[C@@H]3[C@@H]([C@@H](O[C@H]4[C@@H]([C@H]([C@@H](O)[C@H](O4)CO[C@H]5[C@@H]([C@H]([C@H](O[C@@H]6O[C@@H]([C@H](O)[C@@H]([C@H]6O)O)CO)[C@H](O5)CO)O)NC(C)=O)O[C@@H]7O[C@@H]([C@H](O)[C@@H]([C@H]7O)O)CO)NC(C)=O)[C@H]([C@H](O3)CO)O)O)[C@@H]([C@H]2O)O)CO)[C@@H]([C@H]1O)O)CO

This is Globoside GalGlcNAc-GalGb4Cer (d18:1(4E)).